Organism: Homo sapiens

Regulation collected from pathway and interaction resources:
- MYC (Myc proto-oncogene protein) induces transcription of [this gene product] [DoRothEA-reviews, ExTRI, HOCOMOCO, JASPAR, DoRothEA confidence A; PMID 9271375, 14519204]
- ETV1 (ETS translocation variant 1) induces transcription of [this gene product] [ExTRI, NTNU.Curated; PMID 18726892]
- Binding partners, no direction known: [this gene product] [HINT, HPRD, HuRI, IntAct; PMID 25108359, 37582341, 37884503, 16189514, 25416956, 32296183]

Intercellular roles and location: intracellular

Target: DNPH1
Identifier: O43598
Protein name: 5-hydroxymethyl-dUMP N-hydrolase